Pathway figure: The intracellular signaling pathway downstream of p75NTR which leads to mechanical hyperalgesia from NGF in rat plantar hind paw, and a summary of the antihyperalgesic effects of the treatments used in the current work
Paper: The p75NTR SIGNALING CASCADE MEDIATES MECHANICAL HYPERALGESIA INDUCED BY NERVE GROWTH FACTOR INJECTED INTO THE RAT HIND PAW. Alla Khodorova, et al. Neuroscience. ;254:10.1016/j.neuroscience.2013.09.046. PMC3848252, F8

Caption: The intracellular signaling pathway downstream of p75NTR which leads to mechanical hyperalgesia from NGF in rat plantar hind paw, and a summary of the antihyperalgesic effects of the treatments used in the current work. NGF induced a long-lasting hyperalgesia (up to 24h), while the effect from a single injection of C2-ceramide was brief (<2h). Both inhibitors of nSMase, GSH (at a high total dose) and GW4869, prevented the acute hyperalgesia from NGF. A post facto application of GW4869, however, failed to reverse NGF-induced hyperalgesia. Intraplantar pre-treatment with myristoylated pseudosubstrate inhibitor of aPKCs, mPSI, (1 day before) strongly decreased the hyperalgesic actions of NGF. Key: (+) - hyperalgesia was observed; (--) - hyperalgesia was not observed; nt – not tested.
